	 2,5-diamino-6-(ribosylamino)-4(3H)-pyrimidinone 5'-phosphate reductase (2,5-diamino-6-(ribosylamino)-4(3H)-pyrimidinone 5'-phosphate reductase, RIB7, UniProt P33312)

Organism: Saccharomyces cerevisiae S288C
EC: 1.1.1.302

Function:
Catalyzes an early step in riboflavin biosynthesis, the NADPH-dependent reduction of the ribose side chain of 2,5-diamino-6-ribosylamino-4(3H)-pyrimidinone 5'-phosphate, yielding 2,5-diamino-6-ribitylamino-4(3H)-pyrimidinone 5'-phosphate.

Reactions catalysed:
2,5-Diamino-6-(1-D-ribosylamino)pyrimidin-4(3H)-one 5'-phosphate  + NADH + Hydrogen Ion => 2,5-Diamino-6-(1-D-ribitylamino)pyrimidin-4(3H)-one 5'-phosphate  + NAD
 (2Z)-2-aminobut-2-enoate =>  2-C-Methyl-D-erythritol-2,4-cyclodiphosphate

Reactions it takes part in:
E2F1-Rb complex => 	 2,5-diamino-6-(ribosylamino)-4(3H)-pyrimidinone 5'-phosphate reductase

Regulation:
GTPase HRas with GTP activates (+) 	 2,5-diamino-6-(ribosylamino)-4(3H)-pyrimidinone 5'-phosphate reductase